Regulation of nucleolar liquid-liquid phase separation by LIAT1. (Human)
GO-CAM causal activity model. Organism: Homo sapiens.
I was logged as Patrick when I did this model, I don't know how I was logged as him.
Gene products: JMJD6, LIAT1

Activities in causal order:
1. peptidyl-lysine 5-dioxygenase activity, enabled by JMJD6 [direct assay: PMID 19574390]
   input: LIAT1 [PMID 33443146]
   occurs in: nucleus [PMID 33443146]
   part of: negative regulation of protein homooligomerization (part of membraneless organelle assembly) [PMID 33443146]
   directly negatively regulates (-) step 2 (LIAT1 molecular condensate scaffold activity)
2. molecular condensate scaffold activity, enabled by LIAT1 [sequence similarity: PMID 33443146]
   occurs in: nucleolus [PMID 33443146]
   part of: membraneless organelle assembly [PMID 33443146]